(GlcNAc)1 (Neu5Ac)1 (Cer)1
KEGG glycan G07515

Properties:
- Mass: 494.5 (Cer)
- Composition: (GlcNAc)1 (Neu5Ac)1 (Cer)1

Cross-references:
- CCSD
- GlyTouCan: G07539OP
- JCGGDB: JCGG-STR026256
